Operon: queG
Organism: Escherichia coli K-12 MG1655
Source: RegulonDB 14.5
Location: 4392928-4394067, reverse strand
Promoter sequences: the transcription start is the capital letter

Genes in order:
1. queG (b4166): epoxyqueuosine reductase

Transcription units:
- queG, from promoter queGp, start -25 from queG, sequence ctcgcgttctccgcggcggatatcgtcggcgtaccagacggtgtgtggtatacttacgggGtttttcttcattgtatggtc. Weak evidence, PMID 8830270.
